Amide Formation
Near-Ambient-Temperature Dehydrogenative Synthesis of the Amide Bond: Mechanistic Insight and Applications. Sayan Kar, et al. ACS Catal. 2021 Jun 18;11(12):7383-7393. PMC8218306, SF2

Pathway of Amide Formation
